Prl4a1 (MGI:MGI:1206587)
GO-CAM causal activity model. Organism: Mus musculus.

Annotated activities:
- Prl4a1 acts causally upstream of or within response to hypoxia (occurs in placenta) [mutant phenotype: PMID 15545614]
- Prl4a1 has prolactin receptor binding [sequence similarity: PMID 9472921]